Organism: Homo sapiens

Ligands in cell-cell communication lists:
MST1R (Macrophage-stimulating protein receptor): listed by HPMR (via LIANA); most lists have ligand and receptor the other way round

Receptor: MST1
Protein name: Hepatocyte growth factor-like protein